Caption: Core signaling pathways responsible for airway smooth muscle contraction. Airway smooth muscle contractile force is generated by cyclic cross-bridging of actin and smooth muscle myosin, which depends on myosin phosphorylation. Myosin phosphorylation is regulated by cyclic increases in cytosolic calcium (Ca2+) that activate calmodulin (CaM) to phosphorylate myosin light chain kinase (MLCK), which directly phosphorylates myosin. In parallel, the small GTPase, RhoA, is activated by both calcium-dependent and -independent pathways. Rho directly activates Rho-associated coiled-coil protein kinase (ROCK) which, in turn, phosphorylates and thereby inactivates myosin light chain phosphatase (MLCP), which normally dephosphorylates myosin. The most important physiological pathway for increasing cytosolic calcium in airway smooth muscle involves activation of Gαq by G protein–coupled receptors that respond to extracellular contractile agonists, such as methacholine (Mch), serotonin (5-HT), and histamine. Gαq activates phospholipase C β (PLCβ), which generates IP3 to bind to IP3 receptors on the sarcoplasmic reticulum and release sequestered Ca2+.
Paper: The cell biology of asthma. David J. Erle, et al. J Cell Biol. 2014 Jun 9;205(5):621-631. PMC4050726, F3
Pathway figure: Core signaling pathways responsible for airway smooth muscle contraction
